Reaction: a cellodextrin = CELLULOSE
Mass and charge balanced.
Compounds:
- a cellodextrin (MNXM46032; metacycM:Cellodextrins), C24H40O19*2, charge 0, SMILES [*][C@H]1[C@H](O)[C@@H](O)[C@H](O[C@H]2[C@H](O)[C@@H](O)[C@H](O[C@H]3[C@H](O)[C@@H](O)[C@H](O[C@H]4[C@H](O)[C@@H](O)[C@H]([*])O[C@@H]4CO)O[C@@H]3CO)O[C@@H]2CO)O[C@@H]1CO
- CELLULOSE (MNXM497080; seedM:cpd22518), C24H40O19*2, charge 0, SMILES [*][C@H]1[C@H](O)[C@@H](O)[C@H](O[C@H]2[C@H](O)[C@@H](O)[C@H](O[C@H]3[C@H](O)[C@@H](O)[C@H](O[C@H]4[C@H](O)[C@@H](O)[C@H]([*])O[C@@H]4CO)O[C@@H]3CO)O[C@@H]2CO)O[C@@H]1CO

The same reaction in each source database:
- ModelSEED: CELLULOSE = Cellodextrins

Names: cellulosin AP; 1,4-(1,3,1,4)-beta-D-glucan 4-glucanohydrolase; 4-beta-D-glucan 4-glucanohydrolase; 9.5 cellulase; RXN-2043.c; alkali cellulase; avicelase; beta-1,4-endoglucan hydrolase; beta-1,4-glucanase; celluase A; celludextrinase; cellulase; cellulase A 3; endo-1,4-beta-D-glucanase; endoglucanase D; pancellase SS; RXN-2043.e
EC numbers: 3.2.1.4 (cellulase)
Source identifiers: ModelSEED rxn23764, ModelSEED rxn23765
MetaNetX MNXR176741
